7,8-dihydroneopterin triphosphate biosynthesis in Thermotoga sp. (strain RQ2)

Class: Cofactor biosynthesis

Sub-pathway: 7,8-dihydroneopterin triphosphate from GTP
Step 1 of 1: GTP cyclohydrolase FolE2, gene folE2 (TRQ2_0906), UniProt B1LAA9, EC 3.5.4.16
  GTP + H2O = 7,8-dihydroneopterin 3'-triphosphate + formate + H(+) [RHEA:17473]
  Function: Converts GTP to 7,8-dihydroneopterin triphosphate.
  Evidence for the pathway: by sequence model
